Cytochrome c heme lyase (CYC3, YAL039C, UniProt P06182); also called CCHL, Holocytochrome-c synthase

Organism: Saccharomyces cerevisiae S288C
EC: 4.4.1.17
Location: Mitochondrion inner membrane
General function: Involved in holocytochrome-c synthase activity
Specific function: Links covalently the heme group to the apoprotein of cytochrome c

Pathways
Porphyrin and chlorophyll metabolism (ec00860)

Metabolites
Heme

Gene Ontology
Component: membrane-bounded organelle; intracellular membrane-bounded organelle; mitochondrion; organelle
Function: holocytochrome-c synthase activity; catalytic activity; lyase activity; carbon-sulfur lyase activity

References
PMID 3034577, PMID 7731988, PMID 14562106